SdaR regulon
Erwinia carotovora subsp. atroseptica SCRI1043, RegPrecise 3

Biological process: Glucarate utilization; Galactarate utilization
Effector: Glycerate
Regulator family: SdaR
Regulator locus tag: ECA3300
Regulog: SdaR - Enterobacteriales
Regulator type: Transcription factor
Regulation mode: activator
Size: 8 genes in 4 operons
Method: comparative genomics reconstruction; positions are relative to the first gene's start codon

Regulated operons:
- sdaR. Site: CTTTGTTAATTTGCACAATG at -80 (score 4.3). Genes: sdaR (ECA3300): Glycerate-responsive transcriptional regulator for hexarate utilization, SdaR family.
- gudX-gudD-garL-garR-garK. Site: TGCTGGGCTATTGCCCAATG at -358 (score 4.1). Genes: gudX (ECA3576): Glucarate dehydratase related protein (EC 4.2.1.-); gudD (ECA3575): Glucarate dehydratase (EC 4.2.1.40); garL (ECA3574): 2-dehydro-3-deoxyglucarate aldolase (EC 4.1.2.20); garR (ECA3573): 2-hydroxy-3-oxopropionate reductase (EC 1.1.1.60); garK (ECA3572): Glycerate kinase (EC 2.7.1.31).
- gudP. Sites: CATTATGCAATTGACCTAAG at -440 (score 4.2); TATAGGGCAAGTGCACCAAC at -264 (score 4.6). Genes: gudP (ECA3577): D-glucarate permease, MFS family.
- garD. Sites: GTTGGTGCACTTGCCCTATA at -316 (score 4.6); CTTAGGTCAATTGCATAATG at -140 (score 4.2). Genes: garD (ECA3578): D-galactarate dehydratase (EC 4.2.1.42).
